Automatic matches of the figure's words to Homo sapiens gene names (unchecked): ATM, NEK7, ATR, NEK6

Caption: The possible involvement of NEK6 and NEK7 in DDR. NEK6 kinase activity is inhibited by ATM/ATR-Chk1/Chk2 caffeine-sensitive signaling pathway after DSBs induced by IR and UV treatment. NEK6 kinase activity inhibition by DDR is necessary for G2/M arrest. NEK6 is repressed by miR-23a, which is induced by berberine, a genotoxin that increases the accumulation of DSBs, in a p53-dependent manner. NEK7 is related to a protective function of telomeres in response to oxidative DNA damage. ATM activation mediates the function of NEK7 in telomeres. NEK7 is recruited to the telomeres and binds and phosphorylates TRF1 in S114, preventing its degradation. The integrity of telomeres is linked to the stability of TRF1.
Paper: On Broken Ne(c)ks and Broken DNA: The Role of Human NEKs in the DNA Damage Response. Isadora Carolina Betim Pavan, et al. Cells. 2021 Mar;10(3):507. PMC7997185, F3
Pathway figure: Possible involvement of NEK6 and NEK7 in DDR
